Pathway figure: Epigenetic mechanisms involved in mitochondrial dysfunction: Implication for Parkinson’s disease
Paper: The epigenetic mechanisms involved in mitochondrial dysfunction: Implication for Parkinson’s disease. Zixuan Chen, et al. Brain Pathol. 2022 May;32(3):e13012. PMC9048811, F2
Text mining of the figure suggests these Homo sapiens genes: LRRK2, PINK1, SIRT3, DNMT1, TET2, NRF1, PUM2, SNCA, CDR1-AS

Caption: The landscape of neurotoxic epigenetic modifications inducing mitochondrial dysfunction in PD. (A) Epigenetic modifications of SNCA gene include multiple events that cause abnormal α‐synuclein expression. (i) Hypomethylation of the intron 1 of SNCA locus dysregulates SNCA gene transcription, leading to abnormal α‐synuclein aggregation in the cytoplasm. This allows abnormal α‐synuclein to enter the nucleus following oxidative stress and sequester DNMT1 into the cytoplasm, enhancing the hypomethylation of SNCA gene and causing dysregulated transcription. (ii) Meanwhile, HDAC inhibitors cause hyperacetylation of α‐synuclein‐linked histones H2, H3, H4, and p300 promoter region of SNCA. This results in reduced Sirtuin 1/2 activity, which leads to higher α‐synuclein aggregation accompanied by impaired mitochondrial biogenesis. (iii) Various noncoding RNAs dysregulate SNCA gene expression, such that, CDR1as sponge with miR‐7, circzip2 with miR‐60, lowered levels of miR‐124 and miR‐153 expression and higher expression of LncR‐SNHG lowers miR‐15b‐5p levels, which upregulates SIAH1 axis, thus contributing to the over‐expression of mRNA (SNCA) to trigger α‐synuclein aggregation and oxidative stress. (B) Reduced Sirtuin activity results in increased histone acetylation and reduced expression of nuclear‐encoded mitochondrial gene PGC1‐α that further downregulate TEAM, SIRT‐3, and Nrf1/2, impairing the mitochondrial biogenesis and promoting α‐synuclein accumulation. Upregulated miR‐485 and miR‐366a also downregulate the expression of PGC1 α to fuel the process. Further, LncR‐Nrf2 also inhibits Nrf1/2 expression to promote mitochondrial dysfunction. (C) Hypomethylation of the PINK gene stimulates elevated ROS production and disturbed mitochondrial metabolism. (D) Epigenetic modifications in PARK2 gene. (i) Hypomethylation of PARK2 gene results in dysregulated parkin expression. (ii) Upregulated miR‐34b/c causes downregulation of parkin protein with DJ‐1, leading to higher oxidative levels, abridged mitochondrial membrane potential, and reduced ATP levels along with higher mitochondrial fragmentation. (E) Upregulated lncRNA‐MALAT1 and lncRNA‐HOTAIR sponge with miR‐205‐5p to increase the LRRK2 expression that promotes neuronal apoptosis through oxidative stress and mitochondrial dysfunction. (F) Upregulated miR‐4639‐5p, miR‐494, miR‐184*, and let‐7f downregulate DJ‐1 expression that triggers oxidative stress‐induced neuronal lesions. (G) Downregulated miR‐124 upregulates BCL2L11 (BIM protein) that induces mitochondrial apoptotic signaling pathways. (H) Overexpression of TET2 promotes hydroxy‐methylation (5hmC) in the promoter region of CDKN2A gene that causes α‐syn aggregation and mitochondrial dysfunction. (I) Various noncoding RNAs target multiple genes and pathways to enhance oxidative stress‐simulated mitochondrial damage. (i) lncRNA HAGLROS and lncRNA UCA‐1 activate P13K/Akt pathway that induces oxidative stress and damages mitochondria, resulting in neuronal apoptosis and autophagy. (ii) Downregulated LncRNA AS Uchl1 lowers Nurr1 activity that links with mitochondrial dysfunction due to higher oxidative stress. (iii) LncRNA‐p2 sponge with miR‐625 exaggerating oxidative levels and inducing cytotoxicity and neuronal apoptosis. (iv) lncRNA NORAD target PUM2 gene to induce genomic instability and mitochondrial dysfunction. These events cause higher oxidative stress levels and mitochondrial anomalies, leading to DA neurons’ degenerative death, hallmarks of PD. The solid lines illustrate confirmed pathways, whereas the dotted lines illustrate pathways that need to be confirmed further. ↑ illustrate upregulated and ↓ illustrate downregulated
